coenzyme F420H2 oxidase
KEGG ortholog K19817
Symbol: fprA
EC: 1.5.3.22

Functional classification
  KEGG Orthology (KO) > Not Included in Pathway or Brite > Unclassified: metabolism > Enzymes with EC numbers
  Enzymes > 1. Oxidoreductases > 1.5  Acting on the CH-NH group of donors > 1.5.3  With oxygen as acceptor > 1.5.3.22  coenzyme F420H2 oxidase

Cross-references
  COG: COG0426

References
  Seedorf H et al. F420H2 oxidase (FprA) from Methanobrevibacter arboriphilus, a coenzyme F420-dependent enzyme involved in O2 detoxification. Arch Microbiol 182:126-37 (2004) doi:10.1007/s00203-004-0675-3
